Candidate Homo sapiens genes, from OCR of the figure and alias matching: GFPT1, FOXO1, OGT, PRL, IGFBP1
Candidate Mus musculus genes, from OCR of the figure and alias matching: Gfpt1, Foxo1, Ogt, Prl, Igfbp1

Caption: Graphical illustration of the mechanism by which O-GlcNAcylation regulates FOXO1 during decidualization. The hexosamine biosynthetic pathway (HBP), catalyzed by GFPT1, generates UDP-GlcNAc, which serves as the donor substrate for OGT-mediated protein O-GlcNAcylation. During decidualization, O-GlcNAcylation suppresses PI3K–AKT signaling, thereby reducing phosphorylation of the key decidualization transcription factor FOXO1 and limiting its degradation; meanwhile, O-GlcNAcylation can directly modify FOXO1, enhancing its protein stability and promoting its nuclear retention
Paper: O-GlcNAcylation regulates endometrial decidualization through dual mechanisms: PI3K-AKT axis-mediated phosphorylation and direct modification of FOXO1. Qianyi Sun, et al. Biol Direct. 2026;21(NA). PMC13097940, F7
Pathway figure: Graphical illustration of the mechanism by which O-GlcNAcylation regulates FOXO1 during decidualization
